Reaction: H2O + N-Acetyl-Ala-Lys-p-nitrophenylalanyl-Ala-amide <-> N-Acetyl-Ala-Lys + p-Nitrophenylalanyl-Ala-amide (SABIO-RK)

Penicillium janthinellum: penicillopepsin (EC 3.4.23.20), pepA (P78735). Source: Penicillopepsin-JT2, a recombinant enzyme from Penicillium janthinellum and the contribution of a hydrogen bond in subsite S3 to k(cat) (PMID 10850809).
  - N-Acetyl-Ala-Lys-p-nitrophenylalanyl-Ala-amide + H2O => N-Acetyl-Ala-Lys + p-Nitrophenylalanyl-Ala-amide; rate law Michaelis-Menten; recombinant; pH 5, 24.95 °C; kcat 0.6 s^-1, concentration(unknown compound) 0.0005 to 0.3 mg/ml, Km(N-Acetyl-Ala-Lys-p-nitrophenylalanyl-Ala-amide) 0.0005 M
  - H2O + N-Acetyl-Ala-Lys-p-nitrophenylalanyl-Ala-amide => p-Nitrophenylalanyl-Ala-amide + N-Acetyl-Ala-Lys
  - H2O + N-Acetyl-Ala-Lys-p-nitrophenylalanyl-Ala-amide => N-Acetyl-Ala-Lys + p-Nitrophenylalanyl-Ala-amide